Equation: 4-methylumbelliferyl acetate + H2O = 4-methylumbelliferone + acetate + H(+)
Left side:
- 4-methylumbelliferyl acetate: CHEBI:17763; formula C12H10O4, charge 0; SMILES CC(=O)Oc1ccc2c(C)cc(=O)oc2c1
- H2O [water]: CHEBI:15377; formula H2O, charge 0; SMILES O
Right side:
- 4-methylumbelliferone: CHEBI:17224; formula C10H8O3, charge 0; SMILES Cc1cc(=O)oc2cc(O)ccc12
- acetate: CHEBI:30089; formula C2H3O2, charge -1; SMILES CC(=O)[O-]
- H(+) [hydron]: CHEBI:15378; formula H, charge 1; SMILES [H+]
Reaction SMILES (left to right): CC(=O)OC1=C/C=C2/C(C)=CC(=O)O/C2=C\1.[H]O[H]>>CC1=CC(=O)O/C2=C\C(O)=C/C=C\12.CC(=O)[O-].[H+]
Status: approved, chemically balanced.
Specific form of: an acetyl ester + H2O = an aliphatic alcohol + acetate + H(+) (RHEA:12957)

Enzymes curated in Swiss-Prot (3 proteins, 1 organisms):
- Homo sapiens (Human): CES2 (O00748; experimental; PMID:9169443); ESD (P10768; experimental; PMID:4768551); CES1 (P23141; experimental; PMID:18762277, PMID:9169443)

Literature: PMID:9169443, PMID:4768551

Enzyme classification: EC 3.1.1.56, methylumbelliferyl-acetate deacetylase
Gene Ontology function: GO:0047374 methylumbelliferyl-acetate deacetylase activity
Cross-references: MetaCyc 3.1.1.56-RXN; KEGG R04141
Rhea entry RHEA:12208.
